MNXR206670: reaction in the MetaNetX namespace

Reaction: 1-phosphatidyl-1D-myo-inositol 3,5-bisphosphate(5-) (MNXM1564051) + H2O (WATER) = 1-phosphatidyl-1D-myo-inositol 5-phosphate(3-) (MNXM1564053) + phosphate (MNXM9)
Mass and charge balanced.
Compounds:
- 1-phosphatidyl-1D-myo-inositol 3,5-bisphosphate(5-) (MNXM1564051; vmhM:pail35p_hs), C11H14O19P3*2, charge -5, SMILES [*]C(=O)OC[C@H](COP(=O)([O-])O[C@@H]1[C@H](O)[C@H](OP(=O)([O-])[O-])[C@@H](O)[C@H](OP(=O)([O-])[O-])[C@H]1O)OC([*])=O
- H2O (WATER; mnx:WATER), H2O, charge 0, SMILES [H]O[H]
- 1-phosphatidyl-1D-myo-inositol 5-phosphate(3-) (MNXM1564053; vmhM:pail5p_hs), C11H15O16P2*2, charge -3, SMILES [*]C(=O)OC[C@H](COP(=O)([O-])O[C@H]1[C@H](O)[C@@H](OP(=O)([O-])[O-])[C@H](O)[C@@H](O)[C@H]1O)OC([*])=O
- phosphate (MNXM9; chebi:43474), HO4P, charge -2, SMILES [H]OP(=O)([O-])[O-]

The same reaction in each source database:
- VMH RE3269C: Water + 1-phosphatidyl-1D-myo-inositol 3,5-bisphosphate(5-) => hydrogenphosphate + 1-phosphatidyl-1D-myo-inositol 5-phosphate(3-)
